Curated chemical-gene interactions, Comparative Toxicogenomics Database
Organism: Rattus norvegicus

Effects on cell and tissue processes:
- the compound affects regulation of anatomical structure size, in Prostate (PMID 23599413)

Compound: 2-methylfuran (MeSH C029060)
